Procollagenases (cpd27919) in ModelSEED biochemistry

Synonyms: a procollagenase

MetaCyc Procollagenases

Formed in:
- Collagenases <=> Peptides + Procollagenases (rxn22059, EC 3.4.24.80)
- H2O + Collagenases <=> Procollagenases + Peptides-holder (rxn41742, EC 3.4.24.80)